TIPRL (Homo sapiens): relations recorded in Comparative Toxicogenomics Database
This database curates links between chemicals and genes. Its gene-to-gene pairs are inferred by rule, often only because both genes are linked to the same chemical, so the cited papers may not show a direct effect.

TIPRL has its expression controlled by FGF2 [PMID 37664457].
TIPRL has its state changed by AQP7 [PMID 11972053, 32406909]; AQP9 [PMID 11972053, 19341753, 32406909]; AS3MT [PMID 28537708, 32406909]; CTSL [PMID 23968587, 32406909]; GSTO1 [PMID 16930657, 32406909]; OGA; PNP [PMID 12928150, 19248796, 32406909]; SLCO1B1 [PMID 16479312, 32406909].
TIPRL is affected by 2,2',4,4'-Tetrabromodiphenyl ether [PMID 31675489]; 2,4,6-tribromophenol [PMID 31675489]; 2,4-dibromophenyl 2,4,6-tribromophenyl ether [PMID 31675489]; 2-methylcholine [PMID 21179406]; 2-palmitoylglycerol [PMID 37199045]; 3,3',5,5'-tetrabromobisphenol A [PMID 31675489]; CGP 52608 [PMID 28238834]; CH-223191 [PMID 29704546]; Lactic Acid [PMID 30851411]; N(alpha)-methyl-L-tryptophan [PMID 31054353]; aflatoxin B1 [PMID 27153756]; arsenite(3-) [PMID 32406909]; bisphenol A [PMID 25047013, 31601247, 31675489, 34186270, 37567409]; cisplatin [PMID 30871063]; cocaine [PMID 18000554]; crocidolite asbestos [PMID 29523930]; cyclosporin A [PMID 20106945]; decabromodiphenyl ether [PMID 31675489]; dicrotophos [PMID 28302478]; enzyme inhibitor [PMID 23301498]; fulvestrant [PMID 31601247]; hydralazine [PMID 17183730]; hydrogen peroxide [PMID 21179406]; ivermectin [PMID 32959892]; lead(0) [PMID 19921347].
TIPRL is affected by ozone [PMID 35430440]; sodium arsenite [PMID 33939924]; testosterone enanthate [PMID 17440010]; valproic acid [PMID 17183730].
TIPRL is in a complex with CAPRIN1; G3BP1; RORA.